miR302-367 promoting cardiomyocyte proliferation
Mus musculus pathway, WikiPathways WP2904
Classified as: regulatory pathway; cardiac muscle cell

The paper describes this pathway as "Proposed model of miR302-367 promoting cardiomyocyte proliferation through regulation of Hippo pathway kinases."

Interactions (the order is not curated; it follows the arrows of the diagram):
1. (Mir302b, Mir302c, Mir302a, Mir302d, Mir367) inhibits Mst1
2. (Mir302b, Mir302c, Mir302a, Mir302d, Mir367) inhibits Lats2
3. (Mir302b, Mir302c, Mir302a, Mir302d, Mir367) inhibits Mob1b
4. Yap (Yap1) is converted to Yap (Yap1) {P} (stimulated by (Mst1, [Hippo pathway], Lats2, Mob1b))
5. Yap (Yap1) stimulates [Cell proliferation and survival]

Genes and proteins (9): Mst1, Mir302b, Yap1, Lats2, Mob1b, Mir302c, Mir302a, Mir302d, Mir367

Linked pathways: Hippo pathway; Cell proliferation and survival
References:
- Y. Tian et al. (2015) A microRNA-Hippo pathway that promotes cardiomyocyte proliferation and cardiac regeneration in mice Sci Transl Med. PMID 25787764